# HSF1 regulon

Organism: Arabidopsis thaliana
Source: ATRM (Arabidopsis Transcriptional Regulatory Map)

Activated targets (4):
- GOLS2 (AT1G56600), galactinol synthase 2: PMID 18502973, 15610345
- MIPS2 (AT2G22240), myo-inositol-1-phosphate synthase 2: PMID 15610345
- GOLS1 (AT2G47180), galactinol synthase 1: PMID 18502973, 15610345
- HSP17.6A (AT5G12030), heat shock protein 17.6A: PMID 17059409

Regulator gene: AT4G17750, heat shock factor 1
